MNXR185239: reaction in the MetaNetX namespace

Reaction: beta-D-fructose 1-phosphate [side 1] + Protein-Histidines [side 1] = D-fructose [side 2] + H(+) [side 1] + N(pros)-phospho-L-histidine residue [side 1]
Mass and charge balanced. Transport between compartments.
Compounds:
- beta-D-fructose 1-phosphate (MNXM1104787; chebi:138881), C6H11O9P, charge -2, SMILES O=P([O-])([O-])OC[C@@]1(O)O[C@H](CO)[C@@H](O)[C@@H]1O
- Protein-Histidines (MNXM680853; seedM:cpd27934), C6H8N3O*2, charge 1, SMILES [*][NH2+][C@@H](CC1=CNC=N1)C([*])=O
- D-fructose (MNXM1363862; chebi:37721), C6H12O6, charge 0, SMILES OC[C@H]1OC(O)(CO)[C@@H](O)[C@@H]1O
- H(+) (MNXM1; mnx:PROTON), H, charge 1, SMILES [H+]
- N(pros)-phospho-L-histidine residue (MNXM726468; chebi:64837), C6H6N3O4P*2, charge -2, SMILES [*]N[C@@H](CC1=CN=CN1P(=O)([O-])[O-])C([*])=O

The same reaction in each source database:
- ModelSEED rxn43567: C10906 [outside] + PTSH-PHOSPHORYLATED [inside] = D-fructose-1-phosphate [inside] + Protein-Histidines [inside]
- ModelSEED rxn45385: D-Fructose [outside] + PTSH-PHOSPHORYLATED [inside] = D-fructose-1-phosphate [inside] + Protein-Histidines [inside]
